New VEGFR-2 Inhibitors: Design, Synthesis, Anti-Proliferative Evaluation, Docking, and MD Simulation Studies
PMC9571953
